Data on one enzyme class from the literature (BRENDA) (part 20 of 22)

Application:
- agriculture (under cadmium stress conditions, NTR activity and thioredoxin h3 and thioredoxin h4 expression are stimulated); Pisum sativum [Smiri 2013]
- analysis (thioredoxin reductase-1 may be an early indicator of acute exposure to low lead doses); Rattus norvegicus [Conterato 2007]
- medicine (TR1 acts largely as a pro-cancer protein and it is a primary target in cancer therapy); Mus musculus, Homo sapiens [Yoo 2007]
- medicine (TrxR is a target for cancer chemotherapy); Rattus norvegicus [Holmgren 2010]
- medicine (TrxR1 may be one putative cause for glucocorticoid resistance in alopecia areata, AA, through the impact on intracellular redox system); Homo sapiens [Sohn 2007]
- medicine (both pharmacological and toxicological effects of anti-cancer drug cisplatin involve TrxR inactivation, and the large enhancement on cisplatin cure rate in H22 ascites model by using amifostine is, at least in part, ascribed to its selective modulation on TrxR); Mus musculus [Zhang 2008a]
- medicine (development of novel anticancer agents); Homo sapiens [Powis 2006]
- medicine (inhibition of thioredoxin reductase represents a potential target in pancreatic cancer and provides a biomarker of effect of lead indolequinones in this type of cancer); Homo sapiens, Rattus norvegicus [Yan 2009]
- medicine (potential drug target for malaria chemotherapy); Homo sapiens, Plasmodium falciparum [Andricopulo 2006]
- medicine (target for a chemotherapeutic intervention of malaria); Plasmodium falciparum [Krnajski 2000]
- medicine (target for immunostimulating effect of 1-chloro-2,4-dinitrobenzene as agent in AIDS treatment); Homo sapiens [Arner 1995]
- medicine (thioredoxin reductase is a antimalarial drug target); Plasmodium falciparum [Banerjee 2009]
- medicine (tumor-bearing mice treated with 1,2-[bis(1,2-benzisoselenazolone-3(2H)-ketone)]ethane shows an increase of life span with a comparable effect to cyclophosphamide. Potential usage of 1,2-[bis(1,2-benzisoselenazolone-3(2H)-ketone)]ethane as a therapeutic agent against non-solid tumors); Homo sapiens [Peng 2008]

Enzyme: EC 1.8.1.9: thioredoxin-disulfide reductase.
Names used:
- 2 classes of thioredoxin reductases: high molecular weight or large proteins e.g. in mammalia, Plasmodium falsiparum and Caenorhabditis elegans, and low molecular weight proteins e.g. in bacteria; Plasmodium falciparum, Bos taurus [Krnajski 2000, Gilberger 1997, Watabe 1999]
- all0737; Nostoc sp. PCC 7120 = FACHB-418 [Sanchez-Riego 2016]
- ApTR; Aeropyrum pernix [Jeon 2002]
- At2g41680; Arabidopsis thaliana [Gonzalez 2019, Nikkanen 2019]
- AtNTRA; Arabidopsis thaliana [Reichheld 2005]
- AtNTRB; Arabidopsis thaliana [Reichheld 2005]
- bacillithiol disulfide reductase; Staphylococcus aureus [Mikheyeva 2019]
- BBOV_I002190; Babesia bovis [Regner 2014]
- CeTR2; Caenorhabditis elegans [Eckenroth 2007b]
- CeTR2 (mitochondrial TR from Caenorhabditis elegans); Caenorhabditis elegans [Lacey 2006]
- DmTR; Drosophila melanogaster [Eckenroth 2007a, Eckenroth 2007b]
- DmTrxR; Drosophila melanogaster [Cheng 2007]
- DmTrxR-1; Drosophila melanogaster [Bauer 2003b]
- EC 1.6.4.5 (formerly); Chlorocebus aethiops, Drosophila melanogaster, Apis cerana cerana, Escherichia coli, Deinococcus radiophilus [Kang 2006, Huang 2008, Yang 2010a, Negri 2010, Seo 2010]
- EhTRXR; Entamoeba histolytica [Arias 2007, Arias 2008]
- ferredoxin:thioredoxin reductase; Synechocystis sp. [Walters 2005]
- FTR; Synechocystis sp. [Walters 2005]
- HCOI_01258400; Haemonchus contortus [Lu 2013]
- hemolysate thioredoxin reductase; Homo sapiens [Karunasinghe 2006]
- hemolysate TR; Homo sapiens [Karunasinghe 2006]
- hTrxR; Homo sapiens [Fritz-Wolf 2007]
- HvNTR1; Hordeum vulgare [Shahpiri 2008]
- HvNTR2; Hordeum vulgare [Shahpiri 2008]
- L-TR; Thermotoga maritima [Yang 2010b]
- L-TrxR; Deinococcus radiophilus [Seo 2010]
- MtNTRC; Medicago truncatula [Alkhalfioui 2006]
- mTR3; Mus musculus [Eckenroth 2007a, Eckenroth 2007b]
- multifunctional thioredoxin-glutathione reductase; Taenia crassiceps [Rendon 2004]
- NAD(P)H:paraquat oxidoreductase; Mus musculus [Gray 2007]
- NADP-dependent thioredoxin reductase; Thermococcus onnurineus [Jung 2020]
- NADP-linked thioredoxin reductase; Homo sapiens [Cao 2007]
- NADP-thioredoxin reductase; Medicago truncatula [Montrichard 2019]
- NADP-thioredoxin reductase C; Medicago truncatula [Alkhalfioui 2006]
- NADPH thioredoxin reductase; Oryza sativa [Serrato 2004]
- NADPH thioredoxin reductase C; Thermosynechococcus vestitus, Oryza sativa, Arabidopsis thaliana [Sueoka 2009, Perez-Ruiz 2009a, Kirchsteiger 2009, Perez-Ruiz 2009b, Gonzalez 2019]
- NADPH-dependent thioredoxin reductase; Arabidopsis thaliana, Mycobacterium tuberculosis, Arabidopsis sp., Hordeum vulgare, Solanum lycopersicum [Reichheld 2005, Akif 2005, Stenbaek 2008, Shahpiri 2008, Jacquot 2009, Dai 2011, Nikkanen 2019]
- NADPH-dependent thioredoxin reductase 2; Hordeum vulgare [Kirkensgaard 2009]
- NADPH-dependent thioredoxin reductase C; Hordeum vulgare [Wulff 2011]
- NADPH-dependent thioredoxin reductase I; Saccharomyces cerevisiae [Oliveira 2005]
- NADPH-dependent thioredoxin reductase-1; Homo sapiens [Powis 2006]
- NADPH-dependent TRX reductase; Arabidopsis thaliana [Gonzalez 2019, Cejudo 2021]
- NADPH-thioredoxin reductase; Synechocystis sp., Arabidopsis thaliana [Hishiya 2008, Lepistoe 2009, Nikkanen 2018]
- NADPH-Trx reductase; Synechocystis sp. [Hishiya 2008]
- NTR; Spinacia oleracea, Daucus carota, Triticum aestivum, Arabidopsis thaliana, Oryza sativa, Medicago truncatula, Synechocystis sp., Chlorella vulgaris, Solanum lycopersicum, Thermococcus onnurineus [Florencio 1988, Johnson 1987, Serrato 2002, Reichheld 2005, Serrato 2004, Alkhalfioui 2006, Hishiya 2008, Machida 2009, Jacquot 2009, Dai 2011, Jung 2020, Cejudo 2021]
- Ntr1; Euglena gracilis [Tamaki 2015]
- NTR2; Hordeum vulgare, Euglena gracilis, Hordeum vulgare subsp. vulgare [Kirkensgaard 2009, Tamaki 2015, Kirkensgaard 2014]
- Ntr3; Euglena gracilis [Tamaki 2015]
- NTRA; Arabidopsis thaliana [Reichheld 2007]
- NTRAB; Arabidopsis thaliana [Reichheld 2007]
- NtrB; Arabidopsis thaliana [Kirkensgaard 2014]
- NTRC; Medicago truncatula, Arabidopsis sp., Thermosynechococcus vestitus, Oryza sativa, Arabidopsis thaliana, Chlorella vulgaris, Hordeum vulgare, Nicotiana benthamiana, Euglena gracilis [Alkhalfioui 2006, Stenbaek 2008, Sueoka 2009, Perez-Ruiz 2009a, Kirchsteiger 2009, Perez-Ruiz 2009b, Machida 2009, Lepistoe 2009, Jacquot 2009, Wulff 2011, Moon 2015, Bernal-Bayard 2014, Puerto-Galan 2015, Perez-Ruiz 2014, Tamaki 2015, Gonzalez 2019, Nikkanen 2019, Nikkanen 2018, Montrichard 2019]
- PH0178; Pyrococcus furiosus [Kashima 2003]
- PH1426; Pyrococcus horikoshii [Kashima 2003]
- PhRP; Pyrococcus furiosus [Kashima 2003]
- PhTrxR; Pyrococcus horikoshii [Kashima 2003]
- protein-disulfide oxidoreductase; Pyrococcus furiosus [Kashima 2003]
- SEP1 (isoform); Emiliania huxleyi [Araie 2008]
- taTrxR; Thermoplasma acidophilum [Hamill 2008]
- TGR; Taenia crassiceps, Schistosoma mansoni [Rendon 2004, Angelucci 2008, Angelucci 2010]
- thioredoxin glutathione reductase (chimeric enzyme able to transport reducing equivalents from NADPH to both GSH/GSSG and thioredoxin systems via the fusion of the thioredxin reductase and glutathione reductase domains); Schistosoma mansoni [Angelucci 2008]
- thioredoxin glutathione reductase (this natural chimeric enzyme is a peculiar fusion of a glutaredoxin domain with a thioredoxin selenocysteine-containing reductase domain); Schistosoma mansoni [Angelucci 2010]
- thioredoxin h reductase; Triticum aestivum [Serrato 2002]
- thioredoxin reductase; Aeropyrum pernix, Brevibacillus choshinensis, Mycobacterium tuberculosis, Saccharomyces cerevisiae, Saccharolobus solfataricus, Deinococcus radiodurans, Caenorhabditis elegans, Mus musculus, Homo sapiens, Plasmodium falciparum, Rattus norvegicus, Thermus thermophilus, Chlorocebus aethiops, Helicobacter pylori, Drosophila melanogaster, Sus scrofa, Entamoeba histolytica, Bacteroides fragilis, Bos taurus, Lactiplantibacillus plantarum, Anopheles gambiae, Acidithiobacillus ferrooxidans, Pseudomonas putida, Escherichia coli, Staphylococcus aureus, Emiliania huxleyi, Neisseria gonorrhoeae, Chlorella vulgaris, Plasmodium berghei, Haemonchus contortus, Methanosarcina acetivorans, Pyrococcus horikoshii, Thermococcus onnurineus, Bacillus cereus [Jeon 2002, Tanaka 2004, Akif 2005, Oliveira 2005, Ruggiero 2005, Obiero 2006, Lacey 2006, Eckenroth 2006, Andricopulo 2006, Lu 2006, Cassidy 2006, Kato 2005, Johansson 2006, Fang 2006, Fang 2005, Turanov 2006, Gray 2007, Matsuzaka 2005, Powis 2006, Kang 2006, Biterova 2005, Wang 2007, Omata 2006, Gustafsson 2007, Crosley 2007]
- thioredoxin reductase; further papers [Eckenroth 2007a, Eckenroth 2007b, Qiu 2008, Liu 2008, Yan 2007, Wang 2008, Arias 2007, Marzano 2007, Moskovitz 2007, Lemarechal 2007, Trandafir 2007, Bacon 2007, Rocha 2007, Sordillo 2007, Mura 2007, Peng 2008, Serrano 2007, Huber 2008, Zamudio 2007, Leitsch 2007, Huang 2008, Lacey 2008, Conrad 2009, Arner 2009, Zhang 2009]

References:
[Florencio 1988] Florencio, F.J.; Yee, B.C.; Johnson, T.C.; Buchanan, B. An NADP/thioredoxin system in leaves: purification and characterization of NADP-thioredoxin reductase and thioredoxin h from spinach (1988), Arch. Biochem. Biophys., 266, 496-507.
[Johnson 1987] Johnson, T.C.; Cao, R.Q.; Kung, J.E.; Buchanan, B.B. Thioredoxin and NADP-thioredoxin reductase from cultured carrot cells (1987), Planta, 171, 321-331.
[Serrato 2002] Serrato, A.J.; Perez-Ruiz, J.M.; Cejudo, F.J. Cloning of thioredoxin h reductase and characterization of the thioredoxin reductase-thioredoxin h system from wheat (2002), Biochem. J., 367, 491-497.
[Krnajski 2000] Krnajski, Z.; Gilberger, T.W.; Walter, R.D.; Muller, S. Intersubunit interactions in Plasmodium falciparum thioredoxin reductase (2000), J. Biol. Chem., 275, 40874-40878.
[Arner 1995] Arner, E.S.J.; Bjoernstedt, M.; Holmgren, A. 1-Chloro-2,4-dinitrobenzene is an irreversible inhibitor of human thioredoxin reductase. Loss of thioredoxin disulfide reductase activity is accompanied by a large increase in NADPH oxidase activity (1995), J. Biol. Chem., 270, 3479-3482.
[Gilberger 1997] Gilberger, T.W.; Walter, R.D.; Muller, S. Identification and characterization of the functional amino acids at the active site of the large thioredoxin reductase from Plasmodium falciparum (1997), J. Biol. Chem., 272, 29584-29589.
[Watabe 1999] Watabe, S.; Makino, Y.; Ogawa, K.; Hiroi, T.; Yamamoto, Y.; Takahashi, S.Y. Mitochondrial thioredoxin reductase in bovine adrenal cortex its purification, properties, nucleotide/amino acid sequences, and identification of selenocysteine (1999), Eur. J. Biochem., 264, 74-84.
[Jeon 2002] Jeon, S.J.; Ishikawa, K. Identification and characterization of thioredoxin and thioredoxin reductase from Aeropyrum pernix K1 (2002), Eur. J. Biochem., 269, 5423-5430.
[Reichheld 2005] Reichheld, J.P.; Meyer, E.; Khafif, M.; Bonnard, G.; Meyer, Y. AtNTRB is the major mitochondrial thioredoxin reductase in Arabidopsis thaliana (2005), FEBS Lett., 579, 337-342.
[Bauer 2003b] Bauer, H.; Massey, V.; Arscott, L.D.; Schirmer, R.H.; Ballou, D.P.; Williams, C.H., Jr. The mechanism of high Mr thioredoxin reductase from Drosophila melanogaster (2003), J. Biol. Chem., 278, 33020-33028.
[Serrato 2004] Serrato, A.J.; Perez-Ruiz, J.M.; Spinola, M.C.; Cejudo, F.J. A novel NADPH thioredoxin reductase, localized in the chloroplast, which deficiency causes hypersensitivity to abiotic stress in Arabidopsis thaliana (2004), J. Biol. Chem., 279, 43821-43827.
[Rendon 2004] Rendon, J.L.; del Arenal, I.P.; Guevara-Flores, A.; Uribe, A.; Plancarte, A.; Mendoza-Hernandez, G. Purification, characterization and kinetic properties of the multifunctional thioredoxin-glutathione reductase from Taenia crassiceps metacestode (cysticerci) (2004), Mol. Biochem. Parasitol., 133, 61-69.
[Tanaka 2004] Tanaka, R.; Kosugi, K.; Mizukami, M.; Ishibashi, M.; Tokunaga, H.; Tokunaga, M. Expression and purification of thioredoxin (TrxA) and thioredoxin reductase (TrxB) from Brevibacillus choshinensis (2004), Protein Expr. Purif., 37, 385-391.
[Akif 2005] Akif, M.; Suhre, K.; Verma, C.; Mande, S.C. Conformational flexibility of Mycobacterium tuberculosis thioredoxin reductase: crystal structure and normal-mode analysis (2005), Acta Crystallogr. Sect. D, D61, 1603-1611.
[Oliveira 2005] Oliveira, M.A.; Discola, K.F.; Alves, S.V.; Barbosa, J.A.; Medrano, F.J.; Netto, L.E.; Guimaraes, B.G. Crystallization and preliminary X-ray diffraction analysis of NADPH-dependent thioredoxin reductase I from Saccharomyces cerevisiae (2005), Acta Crystallogr. Sect. F, 61, 387-390.
[Ruggiero 2005] Ruggiero, A.; Ruocco, M.R.; Grimaldi, P.; Arcari, P.; Masullo, M.; Zagari, A.; Vitagliano, L. Crystallization and preliminary X-ray crystallographic analysis of Sulfolobus solfataricus thioredoxin reductase (2005), Acta Crystallogr. Sect. F, 61, 906-909.
[Obiero 2006] Obiero, J.; Bonderoff, S.A.; Goertzen, M.M.; Sanders, D.A. Expression, purification, crystallization and preliminary X-ray crystallographic studies of Deinococcus radiodurans thioredoxin reductase (2006), Acta Crystallogr. Sect. F, 62, 757-760.
[Lacey 2006] Lacey, B.M.; Hondal, R.J. Characterization of mitochondrial thioredoxin reductase from C. elegans (2006), Biochem. Biophys. Res. Commun., 346, 629-636.
[Eckenroth 2006] Eckenroth, B.; Harris, K.; Turanov, A.A.; Gladyshev, V.N.; Raines, R.T.; Hondal, R.J. Semisynthesis and characterization of mammalian thioredoxin reductase (2006), Biochemistry, 45, 5158-5170.
[Andricopulo 2006] Andricopulo, A.D.; Akoachere, M.B.; Krogh, R.; Nickel, C.; McLeish, M.J.; Kenyon, G.L.; Arscott, L.D.; Williams, C.H.; Davioud-Charvet, E.; Becker, K. Specific inhibitors of Plasmodium falciparum thioredoxin reductase as potential antimalarial agents (2006), Bioorg. Med. Chem. Lett., 16, 2283-2292.
[Lu 2006] Lu, J.; Papp, L.V.; Fang, J.; Rodriguez-Nieto, S.; Zhivotovsky, B.; Holmgren, A. Inhibition of Mammalian thioredoxin reductase by some flavonoids: implications for myricetin and quercetin anticancer activity (2006), Cancer Res., 66, 4410-4418.
[Cassidy 2006] Cassidy, P.B.; Edes, K.; Nelson, C.C.; Parsawar, K.; Fitzpatrick, F.A.; Moos, P.J. Thioredoxin reductase is required for the inactivation of tumor suppressor p53 and for apoptosis induced by endogenous electrophiles (2006), Carcinogenesis, 27, 2538-2549.
[Kato 2005] Kato, M.; Yamamoto, H.; Okamura, T.A.; Maoka, N.; Masui, R.; Kuramitsu, S.; Ueyama, N. Inhibition of Thermus thermophilus HB8 thioredoxin activity by platinum(II) (2005), Dalton Trans., 2005, 1023-1026.
[Johansson 2006] Johansson, L.; Arscott, L.D.; Ballou, D.P.; Williams, C.H.; Arner, E.S. Studies of an active site mutant of the selenoprotein thioredoxin reductase: the Ser-Cys-Cys-Ser motif of the insect orthologue is not sufficient to replace the Cys-Sec dyad in the mammalian enzyme (2006), Free Radic. Biol. Med., 41, 649-656.
[Walters 2005] Walters, E.M.; Garcia-Serres, R.; Jameson, G.N.; Glauser, D.A.; Bourquin, F.; Manieri, W.; Schuermann, P.; Johnson, M.K.; Huynh, B.H. Spectroscopic characterization of site-specific [Fe(4)S(4)] cluster chemistry in ferredoxin:thioredoxin reductase: implications for the catalytic mechanism (2005), J. Am. Chem. Soc., 127, 9612-9624.
[Fang 2006] Fang, J.; Holmgren, A. Inhibition of thioredoxin and thioredoxin reductase by 4-hydroxy-2-nonenal in vitro and in vivo (2006), J. Am. Chem. Soc., 128, 1879-1885.
[Fang 2005] Fang, J.; Lu, J.; Holmgren, A. Thioredoxin reductase is irreversibly modified by curcumin: a novel molecular mechanism for its anticancer activity (2005), J. Biol. Chem., 280, 25284-25290.
[Turanov 2006] Turanov, A.A.; Su, D.; Gladyshev, V.N. Characterization of alternative cytosolic forms and cellular targets of mouse mitochondrial thioredoxin reductase (2006), J. Biol. Chem., 281, 22953-22963.
[Gray 2007] Gray, J.P.; Heck, D.E.; Mishin, V.; Smith, P.J.; Hong, J.Y.; Thiruchelvam, M.; Cory-Slechta, D.A.; Laskin, D.L.; Laskin, J.D. Paraquat increases cyanide-insensitive respiration in murine lung epithelial cells by activating an NAD(P)H: paraquat oxidoreductase: Identification of the enzyme as thioredoxin reductase (2007), J. Biol. Chem., 282, 7939-7949.
[Alkhalfioui 2006] Alkhalfioui, F.; Renard, M.; Montrichard, F. Unique properties of NADP-thioredoxin reductase C in legumes (2006), J. Exp. Bot., 58, 969-978.
[Karunasinghe 2006] Karunasinghe, N.; Ferguson, L.R.; Tuckey, J.; Masters, J. Hemolysate thioredoxin reductase and glutathione peroxidase activities correlate with serum selenium in a group of New Zealand men at high prostate cancer risk (2006), J. Nutr., 136, 2232-2235.
[Matsuzaka 2005] Matsuzaka, Y.; Okamoto, K.; Mabuchi, T.; Iizuka, M.; Ozawa, A.; Oka, A.; Tamiya, G.; Kulski, J.K.; Inoko, H. Identification and characterization of novel variants of the thioredoxin reductase 3 new transcript 1 TXNRD3NT1 (2005), Mamm. Genome, 16, 41-49.
[Powis 2006] Powis, G.; Wipf, P.; Lynch, S.M.; Birmingham, A.; Kirkpatrick, D.L. Molecular pharmacology and antitumor activity of palmarumycin-based inhibitors of thioredoxin reductase (2006), Mol. Cancer Ther., 5, 630-636.
[Kang 2006] Kang, H.J.; Hong, S.M.; Kim, B.C.; Park, E.H.; Ahn, K.; Lim, C.J. Effects of heterologous expression of thioredoxin reductase on the level of reactive oxygen species in COS-7 cells (2006), Mol. Cell, 22, 113-118.
[Biterova 2005] Biterova, E.I.; Turanov, A.A.; Gladyshev, V.N.; Barycki, J.J. Crystal structures of oxidized and reduced mitochondrial thioredoxin reductase provide molecular details of the reaction mechanism (2005), Proc. Natl. Acad. Sci. USA, 102, 15018-15023.
[Wang 2007] Wang, X.; Zhang, J.; Xu, T. Cyclophosphamide as a potent inhibitor of tumor thioredoxin reductase in vivo (2007), Toxicol. Appl. Pharmacol., 218, 88-95.
[Omata 2006] Omata, Y.; Folan, M.; Shaw, M.; Messer, R.L.; Lockwood, P.E.; Hobbs, D.; Bouillaguet, S.; Sano, H.; Lewis, J.B.; Wataha, J.C. Sublethal concentrations of diverse gold compounds inhibit mammalian cytosolic thioredoxin reductase (TrxR1) (2006), Toxicol. In Vitro, 20, 882-890.
[Gustafsson 2007] Gustafsson, T.N.; Sandalova, T.; Lu, J.; Holmgren, A.; Schneider, G. High-resolution structures of oxidized and reduced thioredoxin reductase from Helicobacter pylori (2007), Acta Crystallogr. Sect. D, 63, 833-843.
[Crosley 2007] Crosley, L.K.; Meplan, C.; Nicol, F.; Rundloef, A.K.; Arner, E.S.; Hesketh, J.E.; Arthur, J.R. Differential regulation of expression of cytosolic and mitochondrial thioredoxin reductase in rat liver and kidney (2007), Arch. Biochem. Biophys., 459, 178-188.
[Conterato 2007] Conterato, G.M.; Augusti, P.R.; Somacal, S.; Einsfeld, L.; Sobieski, R.; Torres, J.R.; Emanuelli, T. Effect of lead acetate on cytosolic thioredoxin reductase activity and oxidative stress parameters in rat kidneys (2007), Basic Clin. Pharmacol. Toxicol., 101, 96-100.
[Sohn 2007] Sohn, K.C.; Jang, S.; Choi, D.K.; Lee, Y.S.; Yoon, T.J.; Jeon, E.K.; Kim, K.H.; Seo, Y.J.; Lee, J.H.; Park, J.K.; Kim, C.D. Effect of thioredoxin reductase 1 on glucocorticoid receptor activity in human outer root sheath cells (2007), Biochem. Biophys. Res. Commun., 356, 810-815.
[Eckenroth 2007a] Eckenroth, B.E.; Rould, M.A.; Hondal, R.J.; Everse, S.J. Structural and biochemical studies reveal differences in the catalytic mechanisms of mammalian and Drosophila melanogaster thioredoxin reductases (2007), Biochemistry, 46, 4694-4705.
[Cheng 2007] Cheng, Z.; Arscott, L.D.; Ballou, D.P.; Williams, C.H. The relationship of the redox potentials of thioredoxin and thioredoxin reductase from Drosophila melanogaster to the enzymatic mechanism: reduced thioredoxin is the reductant of glutathione in Drosophila (2007), Biochemistry, 46, 7875-7885.
[Eckenroth 2007b] Eckenroth, B.E.; Lacey, B.M.; Lothrop, A.P.; Harris, K.M.; Hondal, R.J. Investigation of the C-terminal redox center of high-Mr thioredoxin reductase by protein engineering and semisynthesis (2007), Biochemistry, 46, 9472-9483.
[Hamill 2008] Hamill, M.J.; Chobot, S.E.; Hernandez, H.H.; Drennan, C.L.; Elliott, S.J. Direct electrochemical analyses of a thermophilic thioredoxin reductase: interplay between conformational change and redox chemistry (2008), Biochemistry, 47, 9738-9746.
[Qiu 2008] Qiu, X.; Liu, Z.; Shao, W.Y.; Liu, X.; Jing, D.P.; Yu, Y.J.; An, L.K.; Huang, S.L.; Bu, X.Z.; Huang, Z.S.; Gu, L.Q. Synthesis and evaluation of curcumin analogues as potential thioredoxin reductase inhibitors (2008), Bioorg. Med. Chem., 16, 8035-8041.
[Liu 2008] Liu, Z.; Du, Z.Y.; Huang, Z.S.; Lee, K.S.; Gu, L.Q. Inhibition of thioredoxin reductase by curcumin analogs (2008), Biosci. Biotechnol. Biochem., 72, 2214-2218.
[Zhang 2008a] Zhang, J.; Wang, X.; Lu, H. Amifostine increases cure rate of cisplatin on ascites hepatoma 22 via selectively protecting renal thioredoxin reductase (2008), Cancer Lett., 260, 127-136.
[Yan 2007] Yan, H.; Harding, J.J.; Xing, K.; Lou, M.F. Revival of glutathione reductase in human cataractous and clear lens extracts by thioredoxin and thioredoxin reductase, in conjunction with alpha-crystallin or thioltransferase (2007), Curr. Eye Res., 32, 455-463.
[Wang 2008] Wang, X.; Zhang, J.; Xu, T. Thioredoxin reductase inactivation as a pivotal mechanism of ifosfamide in cancer therapy (2008), Eur. J. Pharmacol., 579, 66-73.
[Stenbaek 2008] Stenbaek, A.; Hansson, A.; Wulff, R.P.; Hansson, M.; Dietz, K.J.; Jensen, P.E. NADPH-dependent thioredoxin reductase and 2-Cys peroxiredoxins are needed for the protection of Mg-protoporphyrin monomethyl ester cyclase (2008), FEBS Lett., 582, 2773-2778.
[Arias 2007] Arias, D.G.; Gutierrez, C.E.; Iglesias, A.A.; Guerrero, S.A. Thioredoxin-linked metabolism in Entamoeba histolytica (2007), Free Radic. Biol. Med., 42, 1496-1505.
[Marzano 2007] Marzano, C.; Gandin, V.; Folda, A.; Scutari, G.; Bindoli, A.; Rigobello, M.P. Inhibition of thioredoxin reductase by auranofin induces apoptosis in cisplatin-resistant human ovarian cancer cells (2007), Free Radic. Biol. Med., 42, 872-881.
[Arias 2008] Arias, D.G.; Carranza, P.G.; Lujan, H.D.; Iglesias, A.A.; Guerrero, S.A. Immunolocalization and enzymatic functional characterization of the thioredoxin system in Entamoeba histolytica (2008), Free Radic. Biol. Med., 45, 32-39.
[Moskovitz 2007] Moskovitz, J. Prolonged selenium-deficient diet in MsrA knockout mice causes enhanced oxidative modification to proteins and affects the levels of antioxidant enzymes in a tissue-specific manner (2007), Free Radic. Res., 41, 162-171.
[Lemarechal 2007] Lemarechal, H.; Anract, P.; Beaudeux, J.L.; Bonnefont-Rousselot, D.; Ekindjian, O.G.; Borderie, D. Impairment of thioredoxin reductase activity by oxidative stress in human rheumatoid synoviocytes (2007), Free Radic. Res., 41, 688-698.
[Trandafir 2007] Trandafir, F.; Hoogewijs, D.; Altieri, F.; Rivetti di Val Cervo, P.; Ramser, K.; Van Doorslaer, S.; Vanfleteren, J.R.; Moens, L.; Dewilde, S. Neuroglobin and cytoglobin as potential enzyme or substrate (2007), Gene, 398, 103-113.
[Bacon 2007] Bacon, J.R.; Plumb, G.W.; Howie, A.F.; Beckett, G.J.; Wang, W.; Bao, Y. Dual action of sulforaphane in the regulation of thioredoxin reductase and thioredoxin in human HepG2 and Caco-2 cells (2007), J. Agric. Food Chem., 55, 1170-1176.
[Rocha 2007] Rocha, E.R.; Tzianabos, A.O.; Smith, C.J. Thioredoxin reductase is essential for thiol/disulfide redox control and oxidative stress survival of the anaerobe Bacteroides fragilis (2007), J. Bacteriol., 189, 8015-8023.
[Sordillo 2007] Sordillo, L.M.; OBoyle, N.; Gandy, J.C.; Corl, C.M.; Hamilton, E. Shifts in thioredoxin reductase activity and oxidant status in mononuclear cells obtained from transition dairy cattle (2007), J. Dairy Sci., 90, 1186-1192.
[Mura 2007] Mura, P.; Camalli, M.; Bindoli, A.; Sorrentino, F.; Casini, A.; Gabbiani, C.; Corsini, M.; Zanello, P.; Rigobello, M.P.; Messori, L. Activity of rat cytosolic thioredoxin reductase is strongly decreased by trans-[bis(2-amino-5-methylthiazole)tetrachlororuthenate(III)]: first report of relevant thioredoxin reductase inhibition for a ruthenium compound (2007), J. Med. Chem., 50, 5871-5874.
[Fritz-Wolf 2007] Fritz-Wolf, K.; Urig, S.; Becker, K. The structure of human thioredoxin reductase 1 provides insights into C-terminal rearrangements during catalysis (2007), J. Mol. Biol., 370, 116-127.
[Cao 2007] Cao, Z.; Bhella, D.; Lindsay, J.G. Reconstitution of the mitochondrial PrxIII antioxidant defence pathway: general properties and factors affecting PrxIII activity and oligomeric state (2007), J. Mol. Biol., 372, 1022-1033.
[Peng 2008] Peng, Z.F.; Lan, L.X.; Zhao, F.; Li, J.; Tan, Q.; Yin, H.W.; Zeng, H.H. A novel thioredoxin reductase inhibitor inhibits cell growth and induces apoptosis in HL-60 and K562 cells (2008), J. Zhejiang Univ. Sci. B, 9, 16-21.
[Serrano 2007] Serrano, L.M.; Molenaar, D.; Wels, M.; Teusink, B.; Bron, P.A.; de Vos, W.M.; Smid, E.J. Thioredoxin reductase is a key factor in the oxidative stress response of Lactobacillus plantarum WCFS1 (2007), Microb. Cell Fact., 6, 29.
[Huber 2008] Huber, K.; Patel, P.; Zhang, L.; Evans, H.; Westwell, A.D.; Fischer, P.M.; Chan, S.; Martin, S. 2-[(1-methylpropyl)dithio]-1H-imidazole inhibits tubulin polymerization through cysteine oxidation (2008), Mol. Cancer Ther., 7, 143-151.
[Zamudio 2007] Zamudio, S.; Kovalenko, O.; Vanderlelie, J.; Illsley, N.P.; Heller, D.; Belliappa, S.; Perkins, A.V. Chronic hypoxia in vivo reduces placental oxidative stress (2007), Placenta, 28, 846-853.
[Reichheld 2007] Reichheld, J.P.; Khafif, M.; Riondet, C.; Droux, M.; Bonnard, G.; Meyer, Y. Inactivation of thioredoxin reductases reveals a complex interplay between thioredoxin and glutathione pathways in Arabidopsis development (2007), Plant Cell, 19, 1851-1865.
[Hishiya 2008] Hishiya, S.; Hatakeyama, W.; Mizota, Y.; Hosoya-Matsuda, N.; Motohashi, K.; Ikeuchi, M.; Hisabori, T. Binary reducing equivalent pathways using NADPH-thioredoxin reductase and ferredoxin-thioredoxin reductase in the cyanobacterium Synechocystis sp. strain PCC 6803 (2008), Plant Cell Physiol., 49, 11-18.
[Shahpiri 2008] Shahpiri, A.; Svensson, B.; Finnie, C. The NADPH-dependent thioredoxin reductase/thioredoxin system in germinating barley seeds: gene expression, protein profiles, and interactions between isoforms of thioredoxin h and thioredoxin reductase (2008), Plant Physiol., 146, 789-799.
[Leitsch 2007] Leitsch, D.; Kolarich, D.; Wilson, I.B.; Altmann, F.; Duchene, M. Nitroimidazole action in Entamoeba histolytica: a central role for thioredoxin reductase (2007), PLoS Biol., 5, e211.
[Yoo 2007] Yoo, M.H.; Xu, X.M.; Carlson, B.A.; Patterson, A.D.; Gladyshev, V.N.; Hatfield, D.L. Targeting thioredoxin reductase 1 reduction in cancer cells inhibits self-sufficient growth and DNA replication (2007), PLoS ONE, 2, e1112.
[Angelucci 2008] Angelucci, F.; Miele, A.E.; Boumis, G.; Dimastrogiovanni, D.; Brunori, M.; Bellelli, A. Glutathione reductase and thioredoxin reductase at the crossroad: the structure of Schistosoma mansoni thioredoxin glutathione reductase (2008), Proteins, 72, 936-945.
[Kirkensgaard 2009] Kirkensgaard, K.G.; Haegglund, P.; Finnie, C.; Svensson, B.; Henriksen, A. Structure of Hordeum vulgare NADPH-dependent thioredoxin reductase 2. Unwinding the reaction mechanism (2009), Acta Crystallogr. Sect. D, 65, 932-941.
[Sueoka 2009] Sueoka, K.; Yamazaki, T.; Hiyama, T.; Nakamoto, H. The NADPH thioredoxin reductase C functions as an electron donor to 2-Cys peroxiredoxin in a thermophilic cyanobacterium Thermosynechococcus elongatus BP-1 (2009), Biochem. Biophys. Res. Commun., 380, 520-524.
[Huang 2008] Huang, H.H.; Arscott, L.D.; Ballou, D.P.; Williams, C.H. Function of Glu-469 in the acid-base catalysis of thioredoxin reductase from Drosophila melanogaster (2008), Biochemistry, 47, 12769-12776.
[Lacey 2008] Lacey, B.M.; Eckenroth, B.E.; Flemer, S.; Hondal, R.J. Selenium in thioredoxin reductase: a mechanistic perspective (2008), Biochemistry, 47, 12810-12821.
[Conrad 2009] Conrad, M. Transgenic mouse models for the vital selenoenzymes cytosolic thioredoxin reductase, mitochondrial thioredoxin reductase and glutathione peroxidase 4 (2009), Biochim. Biophys. Acta, 1790, 1575-1585.
[Arner 2009] Arner, E.S. Focus on mammalian thioredoxin reductases--important selenoproteins with versatile functions (2009), Biochim. Biophys. Acta, 1790, 495-526.
[Zhang 2009] Zhang, Z.; Bao, R.; Zhang, Y.; Yu, J.; Zhou, C.Z.; Chen, Y. Crystal structure of Saccharomyces cerevisiae cytoplasmic thioredoxin reductase Trr1 reveals the structural basis for species-specific recognition of thioredoxin (2009), Biochim. Biophys. Acta, 1794, 124-128.
[Perez-Ruiz 2009a] Perez-Ruiz, J.M.; Cejudo, F.J. A proposed reaction mechanism for rice NADPH thioredoxin reductase C, an enzyme with protein disulfide reductase activity (2009), FEBS Lett., 583, 1399-1402.
[Araie 2008] Araie, H.; Suzuki, I.; Shiraiwa, Y. Identification and characterization of a selenoprotein, thioredoxin reductase, in a unicellular marine haptophyte alga, Emiliania huxleyi (2008), J. Biol. Chem., 283, 35329-35336.
[Banerjee 2009] Banerjee, A.K.; Arora, N.; Murty, U.S. Structural model of the Plasmodium falciparum thioredoxin reductase: a novel target for antimalarial drugs (2009), J. Vector Borne Dis., 46, 171-183.
[Kirchsteiger 2009] Kirchsteiger, K.; Pulido, P.; Gonzalez, M.; Cejudo, F.J. NADPH thioredoxin reductase C controls the redox status of chloroplast 2-Cys peroxiredoxins in Arabidopsis thaliana (2009), Mol. Plant, 2, 298-307.
[Perez-Ruiz 2009b] Perez-Ruiz, J.M.; Gonzalez, M.; Spinola, M.C.; Sandalio, L.M.; Cejudo, F.J. The quaternary structure of NADPH thioredoxin reductase C is redox-sensitive (2009), Mol. Plant, 2, 457-467.
[Holmgren 2010] Holmgren, A.; Lu, J. Thioredoxin and thioredoxin reductase: current research with special reference to human disease (2010), Biochem. Biophys. Res. Commun., 396, 120-124.
[Machida 2009] Machida, T.; Kato, E.; Ishibashi, A.; Sato, J.; Kawasaki, S.; Niimura, Y.; Honjoh, K.; Miyamoto, T. Expression pattern of a chloroplast NADPH-dependent thioredoxin reductase in Chlorella vulgaris during hardening and its interaction with 2-Cys peroxiredoxin (2009), Biosci. Biotechnol. Biochem., 73, 695-701.
[Yang 2010a] Yang, H.; Kang, M.; Guo, X.; Xu, B. Cloning, structural features, and expression analysis of the gene encoding thioredoxin reductase 1 from Apis cerana cerana (2010), Comp. Biochem. Physiol. B, 156, 229-236.
[Angelucci 2010] Angelucci, F.; Dimastrogiovanni, D.; Boumis, G.; Brunori, M.; Miele, A.E.; Saccoccia, F.; Bellelli, A. Mapping the catalytic cycle of Schistosoma mansoni thioredoxin glutathione reductase by X-ray crystallography (2010), J. Biol. Chem., 285, 32557-32567.
[Yan 2009] Yan, C.; Shieh, B.; Reigan, P.; Zhang, Z.; Colucci, M.A.; Chilloux, A.; Newsome, J.J.; Siegel, D.; Chan, D.; Moody, C.J.; Ross, D. Potent activity of indolequinones against human pancreatic cancer: identification of thioredoxin reductase as a potential target (2009), Mol. Pharmacol., 76, 163-172.
[Lepistoe 2009] Lepistoe, A.; Kangasjaervi, S.; Luomala, E.M.; Brader, G.; Sipari, N.; Keraenen, M.; Keinaenen, M.; Rintamaeki, E. Chloroplast NADPH-thioredoxin reductase interacts with photoperiodic development in Arabidopsis (2009), Plant Physiol., 149, 1261-1276.
[Negri 2010] Negri, A.; Rodriguez-Larrea, D.; Marco, E.; Jimenez-Ruiz, A.; Sanchez-Ruiz, J.; Gago, F. Protein-protein interactions at an enzyme-substrate interface: Characterization of transient reaction intermediates throughout a full catalytic cycle of Escherichia coli thioredoxin reductase (2010), Proteins Struct. Funct. Bioinform., 78, 36-51.
[Jacquot 2009] Jacquot, J.P.; Eklund, H.; Rouhier, N.; Schuermann, P. Structural and evolutionary aspects of thioredoxin reductases in photosynthetic organisms (2009), Trends Plant Sci., 14, 336-343.
[Wulff 2011] Wulff, R.P.; Lundqvist, J.; Rutsdottir, G.; Hansson, A.; Stenbaek, A.; Elmlund, D.; Elmlund, H.; Jensen, P.E.; Hansson, M. The activity of barley NADPH-dependent thioredoxin reductase C is independent of the oligomeric state of the protein: tetrameric structure determined by cryo-electron microscopy (2011), Biochemistry, 50, 3713-3723.
[Dai 2011] Dai, C.; Wang, M.H. Isolation and characterization of thioredoxin and NADPH-dependent thioredoxin reductase from tomato (Solanum lycopersicum) (2011), BMB Rep., 44, 692-697.
[Yang 2010b] Yang, X.; Ma, K. Characterization of a thioredoxin-thioredoxin reductase system from the hyperthermophilic bacterium Thermotoga maritima (2010), J. Bacteriol., 192, 1370-1376.
[Seo 2010] Seo, H.J.; Lee, Y.N. Characterization of Deinococcus radiophilus thioredoxin reductase active with both NADH and NADPH (2010), J. Microbiol., 48, 637-643.
[Moon 2015] Moon, J.C.; Lee, S.; Shin, S.Y.; Chae, H.B.; Jung, Y.J.; Jung, H.S.; Lee, K.O.; Lee, J.R.; Lee, S.Y. Overexpression of Arabidopsis NADPH-dependent thioredoxin reductase C (AtNTRC) confers freezing and cold shock tolerance to plants (2015), Biochem. Biophys. Res. Commun., 463, 1225-1229 .
[Regner 2014] Regner, E.L.; Thompson, C.S.; Iglesias, A.A.; Guerrero, S.A.; Arias, D.G. Biochemical characterization of thioredoxin reductase from Babesia bovis (2014), Biochimie, 99, 44-53 .
[Lu 2013] Lu, J.; Vlamis-Gardikas, A.; Kandasamy, K.; Zhao, R.; Gustafsson, T.; Engstrand, L.; Hoffner, S.; Engman, L.; Holmgren, A. Inhibition of bacterial thioredoxin reductase An antibiotic mechanism targeting bacteria lacking glutathione (2013), FASEB J., 27, 1394-1403 .
[Bernal-Bayard 2014] Bernal-Bayard, P.; Ojeda, V.; Hervas, M.; Cejudo, F.J.; Navarro, J.A.; Velazquez-Campoy, A.; Perez-Ruiz, J.M. Molecular recognition in the interaction of chloroplast 2-Cys peroxiredoxin with NADPH-thioredoxin reductase C (NTRC) and thioredoxin x (2014), FEBS Lett., 588, 4342-4347 .
[Sanchez-Riego 2016] Sanchez-Riego, A.M.; Mata-Cabana, A.; Galmozzi, C.V.; Florencio, F.J. NADPH-thioredoxin reductase C mediates the response to oxidative stress and thermotolerance in the cyanobacterium Anabaena sp. PCC7120 (2016), Front. Microbiol., 7, 1283 .
[Puerto-Galan 2015] Puerto-Galan, L.; Perez-Ruiz, J.M.; Guinea, M.; Cejudo, F.J. The contribution of NADPH thioredoxin reductase C (NTRC) and sulfiredoxin to 2-Cys peroxiredoxin overoxidation in Arabidopsis thaliana chloroplasts (2015), J. Exp. Bot., 66, 2957-2966 .
[Smiri 2013] Smiri, M.; Jelali, N.; El Ghoul, J. Cadmium affects the NADP-thioredoxin reductase/thioredoxin system in germinating pea seeds (2013), J. Plant Interact., 8, 125-133 .
[Perez-Ruiz 2014] Perez-Ruiz, J.; Guinea, M.; Puerto-Galan, L.; Cejudo, F. NADPH thioredoxin reductase C is involved in redox regulation of the Mg-chelatase I subunit in Arabidopsis thaliana chloroplasts (2014), Mol. Plant, 7, 1252-1255 .
[Tamaki 2015] Tamaki, S.; Maruta, T.; Sawa, Y.; Shigeoka, S.; Ishikawa, T. Biochemical and physiological analyses of NADPH-dependent thioredoxin reductase isozymes in Euglena gracilis (2015), Plant Sci., 236, 29-36 .
[Kirkensgaard 2014] Kirkensgaard, K.; Hagglund, P.; Shahpiri, A.; Finnie, C.; Henriksen, A.; Svensson, B. A novel twist on molecular interactions between thioredoxin and nicotinamide adenine dinucleotide phosphate-dependent thioredoxin reductase (2014), Proteins, 82, 607-619 .
[Kashima 2003] Kashima, Y.; Ishikawa, K. A hyperthermostable novel protein-disulfide oxidoreductase is reduced by thioredoxin reductase from hyperthermophilic archaeon Pyrococcus horikoshii (2003), Arch. Biochem. Biophys., 418, 179-185 .
[Jung 2020] Jung, H.-C.; Lim , J.K.; Yang, T.-J.; Kang, S.G.; Lee, H.S. Direct electron transfer between the frhAGB-encoded hydrogenase and thioredoxin reductase in the nonmethanogenic archaeon Thermococcus onnurineus NA1 (2020), Appl. Environ. Microbiol., 86, e02630-19 .
[Gonzalez 2019] Gonzalez, M.; Delgado-Requerey, V.; Ferrandez, J.; Serna, A.; Cejudo, F.J. Insights into the function of NADPH thioredoxin reductase C (NTRC) based on identification of NTRC-interacting proteins in vivo (2019), J. Exp. Bot., 70, 5787-5798 .
[Mikheyeva 2019] Mikheyeva, I.; Thomas, J.; Kolar, S.; Corvaglia, A.; Gaia, N.; Leo, S.; Francois, P.; Liu, G.; Rawat, M.; Cheung, A. YpdA, a putative bacillithiol disulfide reductase, contributes to cellular redox homeostasis and virulence in Staphylococcus aureus (2019), Mol. Microbiol., 111, 1039-1056 .
[Nikkanen 2019] Nikkanen, L.; Guinea Diaz, M.; Toivola, J.; Tiwari, A.; Rintamaeki, E. Multilevel regulation of non-photochemical quenching andstate transitions by chloroplast NADPH-dependent thioredoxin reductase (2019), Physiol. Plant., 166, 211-225 .
[Nikkanen 2018] Nikkanen, L.; Toivola, J.; Trotta, A.; Diaz, M.G.; Tikkanen, M.; Aro, E.M.; Rintamaeki, E. Regulation of cyclic electron flow by chloroplast NADPH-dependent thioredoxin system (2018), Plant Direct, 2, e00093 .
[Cejudo 2021] Cejudo, F.J.; Gonzalez, M.C.; Perez-Ruiz, J.M. Redox regulation of chloroplast metabolism (2021), Plant Physiol., 186, 9-21 .
[Montrichard 2019] Montrichard, F.; Frendo, P.; Rey, P.; Buchanan, B. Role of thioredoxins and NADP-thioredoxin reductases in legume seeds and seedlings (2019), The Model Legume Medicago truncatula (ed. de Bruijn F.), 2019, 80-91 .